L-Aspartate 4-semialdehyde + Glycerone phosphate <=> 3-Amino-4-hydroxybenzoate + Orthophosphate + 2 H2O
KEGG reaction R08650

[Equation]
L-Aspartate 4-semialdehyde + Glycerone phosphate <=> 3-Amino-4-hydroxybenzoate + Orthophosphate + 2 H2O

[Compounds]
H2O (C00001, H2O)
Orthophosphate (C00009, H3PO4)
Glycerone phosphate (C00111, C3H7O6P)
L-Aspartate 4-semialdehyde (C00441, C4H7NO3)
3-Amino-4-hydroxybenzoate (C12115, C7H7NO3)

[Substrate-product pairs]
L-Aspartate 4-semialdehyde / 3-Amino-4-hydroxybenzoate (RC02335)

[Comment]
multi-step reaction
GriI, GriH
Mn2+ is required for this reaction.

[References]
Suzuki H et al. Novel benzene ring biosynthesis from C(3) and C(4) primary metabolites by two enzymes. J Biol Chem 281:36944-51 (2006) PMID:17003031
